tryptophan 5-monooxygenase
Rhea reaction RHEA:16709

Enzyme classification: EC 1.14.16.4, tryptophan 5-monooxygenase
Equation: (6R)-L-erythro-5,6,7,8-tetrahydrobiopterin + L-tryptophan + O2 = 5-hydroxy-L-tryptophan + (4aS,6R)-4a-hydroxy-L-erythro-5,6,7,8-tetrahydrobiopterin
Left side:
- (6R)-L-erythro-5,6,7,8-tetrahydrobiopterin [sapropterin]: CHEBI:59560; formula C9H15N5O3, charge 0; SMILES C[C@H](O)[C@H](O)[C@H]1CNc2nc(N)[nH]c(=O)c2N1
- L-tryptophan [L-tryptophan zwitterion]: CHEBI:57912; formula C11H12N2O2, charge 0; SMILES [NH3+][C@@H](Cc1c[nH]c2ccccc12)C(=O)[O-]
- O2 [dioxygen]: CHEBI:15379; formula O2, charge 0; SMILES O=O
Right side:
- 5-hydroxy-L-tryptophan [5-hydroxy-L-tryptophan zwitterion]: CHEBI:58266; formula C11H12N2O3, charge 0; SMILES [NH3+][C@@H](Cc1c[nH]c2ccc(O)cc12)C(=O)[O-]
- (4aS,6R)-4a-hydroxy-L-erythro-5,6,7,8-tetrahydrobiopterin [4a-hydroxy-L-erythro-5,6,7,8-tetrahydrobiopterin]: CHEBI:15642; formula C9H15N5O4, charge 0; SMILES C[C@H](O)[C@H](O)[C@H]1CNC2=NC(N)=NC(=O)[C@]2(O)N1
Reaction SMILES (left to right): [H][C@]1([C@@H](O)[C@H](C)O)CNC2=C(N1)C(=O)N/C(N)=N\2.[NH3+][C@@H](CC1=CNC2=C1C=CC=C2)C(=O)[O-].O=O>>[NH3+][C@@H](CC1=CNC2=C1C=C(O)C=C2)C(=O)[O-].C[C@H](O)[C@H](O)[C@H]1CNC2=NC(N)=NC(=O)[C@]2(O)N1
Status: approved, chemically balanced.
Gene Ontology function: GO:0004510 tryptophan 5-monooxygenase activity
Cross-references: Reactome R-HSA-209828.2; MetaCyc TRYPTOPHAN-5-MONOOXYGENASE-RXN; KEGG R07213

Enzymes curated in Swiss-Prot (14 proteins, 11 organisms):
- Caenorhabditis elegans: pah-1, Phenylalanine-4-hydroxylase (P90925; experimental; PMID:10928216)
- Dictyostelium discoideum (Social amoeba): pah, Phenylalanine-4-hydroxylase (Q54XS1; physiological direction left-to-right; experimental; PMID:18835579)
- Homo sapiens (Human): TPH1, Tryptophan 5-hydroxylase 1 (P17752; by similarity); TPH2, Tryptophan 5-hydroxylase 2 (Q8IWU9; experimental; PMID:17905754, PMID:19319927, PMID:37608910)
- Mus musculus (Mouse): Tph1, Tryptophan 5-hydroxylase 1 (P17532; curator inference; PMID:2110547); Tph2, Tryptophan 5-hydroxylase 2 (Q8CGV2; experimental; PMID:12511643)
- Rattus norvegicus (Rat): Tph1, Tryptophan 5-hydroxylase 1 (P09810; experimental; PMID:12354109); Tph2, Tryptophan 5-hydroxylase 2 (Q8CGU9; by similarity)
- Drosophila melanogaster (Fruit fly): Hn, Protein henna (P17276)
- Equus caballus (Horse): TPH2, Tryptophan 5-hydroxylase 2 (Q0EAB8; by similarity)
- Gallus gallus (Chicken): TPH1, Tryptophan 5-hydroxylase 1 (P70080; by similarity)
- Macaca mulatta (Rhesus macaque): TPH2, Tryptophan 5-hydroxylase 2 (Q2HZ26; by similarity)
- Oryctolagus cuniculus (Rabbit): TPH1, Tryptophan 5-hydroxylase 1 (P17290; by similarity)
- Xenopus laevis (African clawed frog): tph1, Tryptophan 5-hydroxylase (Q92142; by similarity)

Literature: PMID:12379098, PMID:10587452, PMID:4429558
